Caption: A proposed model describing how sulfur mediates salicylic acid and its pathway to regulate kiwifruit canker resistance was proposed. PR-1 and ICS1 genes are involved in the activation of signals on SA and then activates systemic acquired resistance (SAR), contributing to the resistance of kiwifruit to Pseudomonas syringae pv. actinidiae.
Paper: Sulfur-Induced Resistance against Pseudomonas syringae pv. actinidiae via Triggering Salicylic Acid Signaling Pathway in Kiwifruit. Zhuzhu Zhang, et al. Int J Mol Sci. 2021 Dec;22(23):12710. PMC8657834, F9
Pathway figure: Sulfur-Induced Resistance against Pseudomonas syringae pv. actinidiae via Triggering Salicylic Acid Signaling Pathway in Kiwifruit
